Pyrrolomycin biosynthetic gene cluster (DoBISCUIT) (part 1 of 2)

Organism: Wenjunlia vitaminophila; strain ATCC 31673 (=NBRC 14294)

Genes, in cluster order
- Pyrlo_00010 (EF140901 1-843, +): putative sulfurtransferase. 5.1 general function
- pyr2 (Pyrlo_00020, EF140901 2502-892, -): putative oxidoreductase. 5.1 general function
  PMID 17158935: Cloning and characterization of the pyrrolomycin biosynthetic gene clusters from Actinosporangium vitaminophilum ATCC 31673 and Streptomyces sp. strain UC 11065. (Antimicrob Agents Chemother. , 2007) Curator's comment: pyrrolomycin biosynthetic gene clustersに関する文献。 pyr2(536 a.a.): flavin adenine dinucleotide-dependent monooxygenase pyr2自体の機能実験は行われていないが、相同性よりflavin adenine dinucleotide-dependent monooxygenaseと予測している。 本ORFもしくはpyr21のどちらかが、pyrrolomycin骨格にnitro基を導入する機能を持つ可能性を記載している。 Related Reference ACC Q58PK7 PmId PMID 16148009: Ablation of the otcC gene encoding a post-polyketide hydroxylase from the oxytetracyline biosynthetic pathway in Streptomyces rimosus results in novel polyketides with altered chain length. (J Biol Chem. , 2005) Curator's comment: <Anhydrotetracycline oxygenase(otcC), Streptomyces rimosus, BLAST 34; id=37%> otcC遺伝子がpolyketide backboneの生合成後、anthracycline structureのC-6位をhydroxyl化するanhydrotetracycline oxygenaseをエンコードしていること、また、otcC破壊株では新規のC-17 polyketideが生じることから、otcC遺伝子産物が無いことによりOxytetracycline (OTC)の“minimal”PKSに影響を及ぼすことが示されている。 ACC Q84G26 NITE Gelda2_00060 PmId PMID 16085885: Insights into the biosynthesis of the benzoquinone ansamycins geldanamycin and herbimycin, obtained by gene sequencing and disruption. (Appl Environ Microbiol. , 2005) Curator's comment: Blast 54th, id38%, 1e-54 Streptomyces hygroscopicus_gdmL GdmL herbimycin生合成系gene clusterのクローニングを行い、同じbenzoquinone ansamycin系のgeldanamycin のgene clusterと比較し、一部の遺伝子欠損株を作成してその生合成における関与を調べた
- pyr3 (Pyrlo_00030, EF140901 3199-2579, -): putative TetR family transcriptional regulator. 4.1 transcriptional regulator
  PMID 17158935: Cloning and characterization of the pyrrolomycin biosynthetic gene clusters from Actinosporangium vitaminophilum ATCC 31673 and Streptomyces sp. strain UC 11065. (Antimicrob Agents Chemother. , 2007) Curator's comment: pyrrolomycin biosynthetic gene clustersに関する文献。 pyr3(206 a.a.): TetR family regulator pyr3自体の機能実験は行われていないが、相同性よりTetR family regulatorと予測している。 ただし、pyr3とpyr cluster制御との関連は不明。 Family/Domain FD IPR001647 Curator's comment: [IPR001647] Transcription regulator, TetR-like, DNA-binding, bacterial/archaeal (Domain) Function GO:0003677 DNA binding
- pyr4 (Pyrlo_00040, EF140901 3490-5427, +): putative 2-oxoglutarate ferredoxin oxidoreductase alpha subunit. 5.1 general function; EC 1.2.7.3
  PMID 17158935: Cloning and characterization of the pyrrolomycin biosynthetic gene clusters from Actinosporangium vitaminophilum ATCC 31673 and Streptomyces sp. strain UC 11065. (Antimicrob Agents Chemother. , 2007) Curator's comment: pyrrolomycin biosynthetic gene clustersに関する文献。 pyr4(645 a.a.): 2-oxoglutarate ferredoxin oxidoreductase alpha subunit pyr4自体の機能実験は行われていないが、相同性より2-oxoglutarate ferredoxin oxidoreductase alpha subunitと予測している。同じpyr gene cluster中に存在するpyr18, pyr19によってエンコードされるnitrate reductaseに対して、還元されたferredoxinを供給する役割を持つと推測している。 Related Reference ACC Q9AJM0 PmId PMID 11401501: The genes for anabolic 2-oxoglutarate: ferredoxin oxidoreductase from Hydrogenobacter thermophilus TK-6. (Biochem Biophys Res Commun. , 2001) PMID 16978355: Role of two 2-oxoglutarate:ferredoxin oxidoreductases in Hydrogenobacter thermophilus under aerobic and anaerobic conditions. (FEMS Microbiol Lett. , 2006) Curator's comment: <2-oxoglutarate ferredoxin oxidoreductase alpha subunit(korA), Hydrogenobacter thermophilus, BLAST 185; id=30%> Hydrogenobacter thermophilusにおいて、2-Oxoglutarate: ferredoxin oxidoreductase (OGOR)の遺伝子korABのクローニングを行い、大腸菌で発現させて活性を確認しており、2-oxoglutarateに対する高い基質特異性を示すことが述べられている。 また、Korは嫌気条件下の生育に必須であることを示している。
- pyr5 (Pyrlo_00050, EF140901 5513-6580, +): putative 2-oxoglutarate ferredoxin oxidoreductase beta subunit. 5.1 general function; EC 1.2.7.3
  PMID 17158935: Cloning and characterization of the pyrrolomycin biosynthetic gene clusters from Actinosporangium vitaminophilum ATCC 31673 and Streptomyces sp. strain UC 11065. (Antimicrob Agents Chemother. , 2007) Curator's comment: pyrrolomycin biosynthetic gene clustersに関する文献。 pyr5(355 a.a.): 2-oxoglutarate ferredoxin oxidoreductase beta subunit pyr5自体の機能実験は行われていないが、相同性より2-oxoglutarate ferredoxin oxidoreductase beta subunitと予測している。同じpyr gene cluster中に存在するpyr18, pyr19によってエンコードされるnitrate reductaseに対して、還元されたferredoxinを供給する役割を持つと推測している。 Related Reference ACC Q9AJL9 PmId PMID 11401501: The genes for anabolic 2-oxoglutarate: ferredoxin oxidoreductase from Hydrogenobacter thermophilus TK-6. (Biochem Biophys Res Commun. , 2001) PMID 16978355: Role of two 2-oxoglutarate:ferredoxin oxidoreductases in Hydrogenobacter thermophilus under aerobic and anaerobic conditions. (FEMS Microbiol Lett. , 2006) Curator's comment: <2-oxoglutarate ferredoxin oxidoreductase beta subunit(korB), Hydrogenobacter thermophilus, BLAST 176; id=47%> Hydrogenobacter thermophilusにおいて、2-Oxoglutarate: ferredoxin oxidoreductase (OGOR)の遺伝子korABのクローニングを行い、大腸菌で発現させて活性を確認しており、2-oxoglutarateに対する高い基質特異性を示すことが述べられている。 また、Korは嫌気条件下の生育に必須であることを示している。
- pyr6 (Pyrlo_00060, EF140901 6626-8065, +): putative transporter. 4.3 transport
  PMID 17158935: Cloning and characterization of the pyrrolomycin biosynthetic gene clusters from Actinosporangium vitaminophilum ATCC 31673 and Streptomyces sp. strain UC 11065. (Antimicrob Agents Chemother. , 2007) Curator's comment: pyrrolomycin biosynthetic gene clustersに関する文献。 pyr6(479 a.a.): membrane antiporter pyr6自体の機能実験は行われていないが、membrane cation antiporter proteins GntQ, StaNとの相同性が示されている。また、pyrrolomycinに対する自己耐性への可能性が記載されている。 Family/Domain FD IPR006153 Curator's comment: [IPR006153] Cation/H+ exchanger (Domain) Function GO:0015299 solute:proton antiporter activity
- pyr7 (Pyrlo_00070, EF140901 8174-9313, +): putative L-prolyl-PCP dehydrogenase. pyrrole ring moiety; 2.2 modification addition of starter unit
  PMID 17158935: Cloning and characterization of the pyrrolomycin biosynthetic gene clusters from Actinosporangium vitaminophilum ATCC 31673 and Streptomyces sp. strain UC 11065. (Antimicrob Agents Chemother. , 2007) Curator's comment: pyrrolomycin biosynthetic gene clustersに関する文献。 pyr7(379 a.a.): pyrrole synthesis pyr7自体の機能実験は行われていないが、相同性よりpyrrole合成に関与すると予測している。 Related Reference ACC Q9X3R3 NITE Pyolu_00080 PmId PMID 11880032: Conversion of L-proline to pyrrolyl-2-carboxyl-S-PCP during undecylprodigiosin and pyoluteorin biosynthesis. (Chem Biol. , 2002) Curator's comment: Blast 5th, id56%, 1e-108 Pseudomonas fluorescens_pltE Putative acyl-CoA dehydrogenase pyrrole biosynthesisについて新規のメカニズムを提言した文献。 RedWとPltEは共にL-prolyl-S-PCP Dehydrogenasesとして機能することが示されている。 pltEをE.coliで過剰発現したPltEの精製はうまくいかなかった。そこでPltEの反応産物を加水分解処理してPCPから外し、HPLCで分離したところ、標準的なpyrrolyl-2-carboxylateに一致するピークを検出。1H-NMRでもこれが標準的なpyrrolyl-2-carboxylateに一致することを確認。HPLCで見られるもうひとつのピークは、加水分解処理による副産物と思われる。 同時に検討されているRedWは精製が可能であり、 ・反応にL-proline、ORF11(PltFに相当)、holo-ORF9(PltLに相当)、ATPが必要なこと、 ・PltEと同じ産物を得ること が確かめられている。
- pyr8 (Pyrlo_00080, EF140901 9376-10788, +): putative L-proline--PCP ligase putative L-prolyl-PCP synthetase. pyrrole ring moiety; 1.4 Other
  modules and substrates: 0
  domain order (lower case is inactive): A
  PMID 17158935: Cloning and characterization of the pyrrolomycin biosynthetic gene clusters from Actinosporangium vitaminophilum ATCC 31673 and Streptomyces sp. strain UC 11065. (Antimicrob Agents Chemother. , 2007) Curator's comment: pyrrolomycin biosynthetic gene clustersに関する文献。 pyr8(470 a.a.): adenylation of L-proline pyr8自体の機能実験は行われていないが、相同性よりL-prolineのadenylationに関与すると予測している。 Related Reference ACC Q9X3R4 NITE Pyolu_00090 PmId PMID 11880032: Conversion of L-proline to pyrrolyl-2-carboxyl-S-PCP during undecylprodigiosin and pyoluteorin biosynthesis. (Chem Biol. , 2002) Curator's comment: Blast 13th, id49%, 1e-115 Pseudomonas fluorescens_pltF Putative acyl-CoA synthetase PltFのATP-[32P]PPi exchange活性測定。 基質としてL-prolineに特異的。 holo-PCP(PltL)がPltFによってaminoacylateされることも確認。
- pyr9 (Pyrlo_00090, EF140901 10788-11351, +): putative flavin reductase. 3.3 modification reduction
  PMID 17158935: Cloning and characterization of the pyrrolomycin biosynthetic gene clusters from Actinosporangium vitaminophilum ATCC 31673 and Streptomyces sp. strain UC 11065. (Antimicrob Agents Chemother. , 2007) Curator's comment: pyrrolomycin biosynthetic gene clustersに関する文献。 pyr9(584 a.a.): flavin reductase pyr9自体の機能実験は行われていないが、相同性よりflavin reductaseと予測し、halogenasesへFADH2を供給している可能性を記している。 Related Reference ACC Q02058 NITE Actino_00230 PmId PMID 7615536: Identification of a flavin:NADH oxidoreductase involved in the biosynthesis of actinorhodin. Purification and characterization of the recombinant enzyme. (J Biol Chem. , 1995) PMID 18245777: Mechanism and regulation of the Two-component FMN-dependent monooxygenase ActVA-ActVB from Streptomyces coelicolor. (J Biol Chem. , 2008) PMID 19246012: Biosynthesis of actinorhodin and related antibiotics: discovery of alternative routes for quinone formation encoded in the act gene cluster. (Chem Biol. , 2009) PMID 22086671: Epoxyquinone formation catalyzed by a two-component flavin-dependent monooxygenase involved in biosynthesis of the antibiotic actinorhodin. (Chembiochem. , 2011) Curator's comment: <Actinorhodin polyketide dimerase(actVB), BLAST list外, id=30%> [Actino_00230]NADH-dependent FMN reductase -- [PMID:7615536](1995) ActVB の機能同定論文。 ActVB proteinはflavin:NADH oxidoreductaseであると示されている。 -- [PMID:18245777](2008) ActVA-ORF5/ActVB systemの論文を複数出しているValton J.らの報告。 ActVA-ORF5はActVBとFMN-dependent two-component monooxygenase systemを
- pyr10 (Pyrlo_00100, EF140901 11725-11426, -): putative acyl carrier protein. 5.1 general function
  PMID 17158935: Cloning and characterization of the pyrrolomycin biosynthetic gene clusters from Actinosporangium vitaminophilum ATCC 31673 and Streptomyces sp. strain UC 11065. (Antimicrob Agents Chemother. , 2007) Curator's comment: pyrrolomycin biosynthetic gene clustersに関する文献。 pyr10(99 a.a.): acyl carrier protein pyr10自体のpyrrolomycin生合成における機能の特定には至っていないが、相同性よりacyl carrier proteinとしている。 Family/Domain FD IPR009081 Curator's comment: [IPR009081] Acyl carrier protein-like (Domain) Function GO:0000036 acyl carrier activity
- pyr11 (Pyrlo_00110, EF140901 13560-11887, -): hypothetical protein. 5.4 hypothetical protein
  PMID 17158935: Cloning and characterization of the pyrrolomycin biosynthetic gene clusters from Actinosporangium vitaminophilum ATCC 31673 and Streptomyces sp. strain UC 11065. (Antimicrob Agents Chemother. , 2007) Curator's comment: pyrrolomycin biosynthetic gene clustersに関する文献。 pyr11(557 a.a.): halogenase(?); FADH2 motif absent pyr11自体の機能実験は行われていないが、相同性よりhalogenaseと予測している。しかし、通常のhalogenaseに存在する2つのmotifが保存されていないので、halogenaseとしては機能しないのではないかと記されている。
- pyr12 (Pyrlo_00120, EF140901 14602-13733, -): hypothetical protein. 5.4 hypothetical protein
  PMID 17158935: Cloning and characterization of the pyrrolomycin biosynthetic gene clusters from Actinosporangium vitaminophilum ATCC 31673 and Streptomyces sp. strain UC 11065. (Antimicrob Agents Chemother. , 2007) Curator's comment: pyrrolomycin biosynthetic gene clustersに関する文献。 pyr12(289 a.a.): unknown pyr12自体の機能実験は行われていないが、membrane transport protein DedAとの相同性が低いながらもあるとの記載有り。pyrrolomycinに対する自己耐性への可能性が記載されている。
- pyr13 (Pyrlo_00130, EF140901 15643-14861, -): putative oxidoreductase. 5.1 general function
  PMID 17158935: Cloning and characterization of the pyrrolomycin biosynthetic gene clusters from Actinosporangium vitaminophilum ATCC 31673 and Streptomyces sp. strain UC 11065. (Antimicrob Agents Chemother. , 2007) Curator's comment: pyrrolomycin biosynthetic gene clustersに関する文献。 pyr13(260 a.a.): oxidoreductase pyr13自体の機能実験は行われていないが、short-chain alcohol dehydrogenase関連の機能を持つと予測している。 同様の機能を持つと予測されているpyr15と共に、このうちの一方はdioxapyrrolomycinとpyrrolomycin G, Hに存在するpyrrole環とbenzene環に結合するC-6 keto groupをalcohol levelまで還元するのに機能し、もう一方はpyrrolomycin Bに存在するalcohol moietyを methylene groupにまで更に還元する機能を持つ可能性を記載している。 Family/Domain FD IPR002198 Curator's comment: [IPR002198] Short-chain dehydrogenase/reductase SDR (Domain) Function GO:0016491 oxidoreductase activity
- pyr14 (Pyrlo_00140, EF140901 16639-16121, -): hypothetical protein. 5.4 hypothetical protein
  PMID 17158935: Cloning and characterization of the pyrrolomycin biosynthetic gene clusters from Actinosporangium vitaminophilum ATCC 31673 and Streptomyces sp. strain UC 11065. (Antimicrob Agents Chemother. , 2007) Curator's comment: pyrrolomycin biosynthetic gene clustersに関する文献。 pyr14(172 a.a.): unknown pyr14自体のpyrrolomycin生合成における機能の特定には至っていないが、S-isoprenylcysteine residuesをcarboxymethylationするかもしれないようなRemKとの相同性があるとしている。 Related Reference ACC Q70DW6 NITE Resis_00120 PmId PMID 18533655: Orchestration of discoid polyketide cyclization in the resistomycin pathway. (J Am Chem Soc. , 2008) Curator's comment: Blast 26th, id38%, 2e-07 Streptomyces resistomycificus_remK RemK protein remK deletion mutantはresistomycin生合成に影響しなかった。
- pyr15 (Pyrlo_00150, EF140901 17291-18232, +): putative oxidoreductase. 5.1 general function
  PMID 17158935: Cloning and characterization of the pyrrolomycin biosynthetic gene clusters from Actinosporangium vitaminophilum ATCC 31673 and Streptomyces sp. strain UC 11065. (Antimicrob Agents Chemother. , 2007) Curator's comment: pyrrolomycin biosynthetic gene clustersに関する文献。 pyr15(313 a.a.): oxidoreductase pyr15自体の機能実験は行われていないが、short-chain alcohol dehydrogenase関連の機能を持つと予測している。 同様の機能を持つと予測されているpyr13と共に、このうちの一方はdioxapyrrolomycinとpyrrolomycin G, Hに存在するpyrrole環とbenzene環に結合するC-6 keto groupをalcohol levelまで還元するのに機能し、もう一方はpyrrolomycin Bに存在するalcohol moietyを methylene groupにまで更に還元する機能を持つ可能性を記載している。 Family/Domain FD IPR002198 Curator's comment: [IPR002198] Short-chain dehydrogenase/reductase SDR (Domain) Function GO:0016491 oxidoreductase activity
- pyr16 (Pyrlo_00160, EF140901 18641-20395, +): putative halogenase. 3.4 other modification
  PMID 17158935: Cloning and characterization of the pyrrolomycin biosynthetic gene clusters from Actinosporangium vitaminophilum ATCC 31673 and Streptomyces sp. strain UC 11065. (Antimicrob Agents Chemother. , 2007) Curator's comment: pyrrolomycin biosynthetic gene clustersに関する文献。 pyr16(584 a.a.): halogenase pyr16自体の機能実験は行われていないが、相同性よりhalogenaseと予測している。 通常のhalogenaseに存在する2つのmotifも保存されている。 Pyr16はPyr17と共に、全てのpyrrolomycinに存在する2,4-dichlorophenol moietyの形成や、pyrrolomycinD, Jのpyrrole環に見られる第三のchlorine原子を導入するために必要とされることが予想されている。 Related Reference ACC Q71ME2 PmId PMID 15321684: A novel halogenase gene from the pentachloropseudilin producer Actinoplanes sp. ATCC 33002 and detection of in vitro halogenase activity. (FEMS Microbiol Lett. , 2004) Curator's comment: <Halogenase A(halB), Actinoplanes sp. ATCC 33002, BLAST 5; id=49%> halBの遺伝子をPseudomonas aureofaciens ACNにおいて発現させて、chlorinating activityをin vitroで確認している。 ACC Q9X3Q8 NITE Pyolu_00010 PmId PMID 10094695: Characterization of the pyoluteorin biosynthetic gene cluster of Pseudomonas fluorescens Pf-5. (J Bacteriol. , 1999) PMID 16162666: Dichlorination of a pyrrolyl-S-carrier protein by FADH2-dependent halogenase PltA during pyoluteorin biosynthesis. (Proc Natl Acad Sci U S A. , 2005) Curator's comment: Blast 75th, id37%, 2e-85 Pseudomonas fluorescens_pltM Putative halogenase --- [PMID: 10094695](1999) pyoluteorin生合成clusterの5'側 pltM-pltGについての論文 pltM: halogenase @pyrrole chlorination PltA, PltD, and PltMは、二次代謝産物をchlorinateするhalogenase en
- pyr17 (Pyrlo_00170, EF140901 20429-22087, +): putative halogenase. 3.4 other modification
  PMID 17158935: Cloning and characterization of the pyrrolomycin biosynthetic gene clusters from Actinosporangium vitaminophilum ATCC 31673 and Streptomyces sp. strain UC 11065. (Antimicrob Agents Chemother. , 2007) Curator's comment: pyrrolomycin biosynthetic gene clustersに関する文献。 pyr17(552 a.a.): halogenase pyr17自体の機能実験は行われていないが、相同性よりhalogenaseと予測している。 通常のhalogenaseに存在する2つのmotifも保存されている。 Pyr16はPyr17と共に、全てのpyrrolomycinに存在する2,4-dichlorophenol moietyの形成や、pyrrolomycinD, Jのpyrrole環に見られる第三のchlorine原子を導入するために必要とされることが予想されている。 Related Reference ACC Q71ME2 PmId PMID 15321684: A novel halogenase gene from the pentachloropseudilin producer Actinoplanes sp. ATCC 33002 and detection of in vitro halogenase activity. (FEMS Microbiol Lett. , 2004) Curator's comment: <Halogenase A(halB), Actinoplanes sp. ATCC 33002, BLAST 3; id=59%> halBの遺伝子をPseudomonas aureofaciens ACNにおいて発現させて、chlorinating activityをin vitroで確認している。 ACC Q9X3Q8 NITE Pyolu_00010 PmId PMID 10094695: Characterization of the pyoluteorin biosynthetic gene cluster of Pseudomonas fluorescens Pf-5. (J Bacteriol. , 1999) PMID 16162666: Dichlorination of a pyrrolyl-S-carrier protein by FADH2-dependent halogenase PltA during pyoluteorin biosynthesis. (Proc Natl Acad Sci U S A. , 2005) Curator's comment: Blast 77th, id30%, 4e-69 Pseudomonas fluorescens_pltM Putative halogenase --- [PMID: 10094695](1999) pyoluteorin生合成clusterの5'側 pltM-pltGについての論文 pltM: halogenase @pyrrole chlorination PltA, PltD, and PltMは、二次代謝産物をchlorinateするhalogenase en